Class: enzyme

Ligands:
1. allosteric modulator 33 [PMID: 35878399] (allosteric modulator, activation; pEC50 6.3; human; PMID 35878399)
2. GSK690693 (inhibitor, inhibition; pIC50 7.5; human; PMID 18800763)
3. Rp-8-CPT-cGMPS (inhibitor, inhibition, selective; human; PMID 7851503)
4. aplithianine A (inhibitor, inhibition; pIC50 8.0; human; PMID 37843072)
5. ipatasertib (inhibitor, inhibition; pIC50 7.2; human; PMID 22934575)

Target: Protein kinase G (PKG) 1
Family: Protein kinase G (PKG) family
Genes: human PRKG1; mouse Prkg1; rat Prkg1